RAB34 (RAB34, member RAS oncogene family)
Signalling relations curated in SPIKE. Organism: Homo sapiens.

Member of: Rab GTPases (family)